Equation: naphthalene + NADH + O2 + H(+) = (1R,2S)-1,2-dihydronaphthalene-1,2-diol + NAD(+)
Participants:
- naphthalene: CHEBI:16482; formula C10H8, charge 0; SMILES c1ccc2ccccc2c1
- NADH [NADH(2−)]: CHEBI:57945; formula C21H27N7O14P2, charge -2; SMILES NC(=O)C1=CN([C@@H]2O[C@H](COP(=O)([O-])OP(=O)([O-])OC[C@H]3O[C@@H](n4cnc5c(N)ncnc54)[C@H](O)[C@@H]3O)[C@@H](O)[C@H]2O)C=CC1
- O2 [dioxygen]: CHEBI:15379; formula O2, charge 0; SMILES O=O
- H(+) [hydron]: CHEBI:15378; formula H, charge 1; SMILES [H+]
- (1R,2S)-1,2-dihydronaphthalene-1,2-diol: CHEBI:44343; formula C10H10O2, charge 0; SMILES O[C@@H]1c2ccccc2C=C[C@@H]1O
- NAD(+) [NAD(1−)]: CHEBI:57540; formula C21H26N7O14P2, charge -1; SMILES NC(=O)c1ccc[n+]([C@@H]2O[C@H](COP(=O)([O-])OP(=O)([O-])OC[C@H]3O[C@@H](n4cnc5c(N)ncnc54)[C@H](O)[C@@H]3O)[C@@H](O)[C@H]2O)c1
Reaction SMILES (left to right): C1=CC=C2C=CC=CC2=C1.NC(=O)C1=CN([C@@H]2O[C@H](COP(=O)([O-])OP(=O)([O-])OC[C@H]3O[C@@H](N4C=NC5=C4N=CN=C5N)[C@H](O)[C@@H]3O)[C@@H](O)[C@H]2O)C=CC1.O=O.[H+]>>O[C@@H]1C2=CC=CC=C2/C=C\[C@@H]1O.NC(=O)C1=CC=C[N+]([C@@H]2O[C@H](COP(=O)([O-])OP(=O)([O-])OC[C@H]3O[C@@H](N4C=NC5=C4N=CN=C5N)[C@H](O)[C@@H]3O)[C@@H](O)[C@H]2O)=C1
Status: approved, chemically balanced.

Enzymes curated in Swiss-Prot (5 proteins, 5 organisms):
- Pseudomonas putida (Arthrobacter siderocapsulatus): ndoB (P0A110; experimental; PMID:10692370, PMID:6874638)
- Ralstonia sp: nagAc (O52382; experimental; PMID:11872705)
- Pseudomonas aeruginosa: ndoB (Q51494; by similarity)
- Pseudomonas fluorescens: ndoB (O07824; by similarity)
- Pseudomonas sp. (strain C18): doxB (P0A111; by similarity)

Literature: PMID:11872705, PMID:6874638, PMID:9634695, PMID:10692370, PMID:17014090, PMID:8759857

Enzyme classification: EC 1.14.12.12, naphthalene 1,2-dioxygenase
Gene Ontology function: GO:0018625 naphthalene 1,2-dioxygenase activity
Cross-references: MetaCyc NAPHTHALENE-12-DIOXYGENASE-RXN; KEGG R02968
Rhea entry RHEA:19173.
